cynarine
Caenorhabditis elegans, Comparative Toxicogenomics Database, MeSH C100257

Effects on cell and tissue processes:
- cynarine affects determination of adult lifespan (PMID 34338272)
